P2X7 Receptors and TMEM16 Channels Are Functionally Coupled with Implications for Macropore Formation and Current Facilitation
P2X7 Receptors and TMEM16 Channels Are Functionally Coupled with Implications for Macropore Formation and Current Facilitation. Kate Dunning, et al. Int J Mol Sci. 2021 Jun;22(12):6542. PMC8234106, F8

Proposed mechanisms underlying P2X7 current facilitation and macropore formation. P2X7 (blue) and TMEM16F (16F, orange) form functional complexes, in which both proteins are close to each other. In response to brief application of agonist (Ago, green spheres), cholesterol (hexagonal rings) maintains functional complex-embedded P2X7, and possibly “free” P2X7, in a low channel activity state (black arrows). Long or repeated agonist application transitions P2X7 channels from a low to high Po (enlarged green arrows), presumably through cholesterol dissociation (small lateral green arrows). Meanwhile, agonist binding to P2X7 activates at least two permeation components for large molecules, one that occurs directly through the P2X7 pore (component 1), and the other through functional coupling to TMEM16F (16F) (component 2). Note that the precise dye uptake pathway of component 2 (purple arrows) is unknown. Functional coupling with another TMEM16 subtype of unknown composition is also suggested. Membranes are represented as grey shadings. 9-AC (9-anthracene-carboxylic acid) is a non-selective TMEM16 inhibitor. See text for details.
